# SCC2-SCC4 cohesin loader complex
Organism: Homo sapiens
Complex Portal accession: CPX-8070
Also called: MAU2-NIPBL cohesin loader complex

Required for the stable association of the cohesin complex (CPX-5989/CPX-5991) with DNA. Dynamically loads cohesin to chromatin accessible sites and guides the bidirectional loop extrusion mechanism of genomic DNA. May act to convert cohesin into an active loop-extruding holoenzyme.

Gene Ontology: nucleus (GO:0005634); Scc2-Scc4 cohesin loading complex (GO:0090694); cohesin loader activity (GO:0061775); chromatin looping (GO:0140588)

Components:
1. NIPBL (Nipped-B-like protein, UniProt Q6KC79)
2. MAU2 (MAU2 chromatid cohesion factor homolog, UniProt Q9Y6X3)

Reactome: R-HSA-2470930
hu.MAP: huMAP3_00368.1
Evidence: physical interaction evidence used in manual assertion (ECO:0000353); intact:EBI-15589885
References: PMID 22628566, PMID 16802858, PMID 28914604